Phenylalanine metabolism (indirect) in Caenorhabditis elegans
Subsystem of Yilmaz2016 - Genome scale metabolic model - Caenorhabditis elegans (iCEL1273) (BioModels MODEL1604210000), a genome-scale metabolic model of Caenorhabditis elegans. It holds 2 reactions and 2 genes.

- L-Glutamine + Phenylpyruvate ⇌ alpha-Ketoglutaramate + L-Phenylalanine in the cytosol. L-Glutamine:phenylpyruvate aminotransferase, encoded by nkat-1.
- alpha-Ketoglutaramate [cytosol] → alpha-Ketoglutaramate [extracellular]. 2-oxoglutaramate drain, encoded by ND.

Genes: nkat-1, ND